Gfer (MGI:MGI:107757)
Organism: Mus musculus
Type: Gene Ontology causal activity model

Other statements:
- Gfer (located in mitochondrion (part of brain)) [high throughput direct assay: PMID 14651853]
- Gfer (located in mitochondrion (part of heart)) [high throughput direct assay: PMID 14651853]
- Gfer (located in mitochondrion (part of liver)) [high throughput direct assay: PMID 14651853]
- Gfer (located in mitochondrion (part of metanephros)) [high throughput direct assay: PMID 14651853]
- Gfer (located in mitochondrion) [high throughput direct assay: PMID 18614015]